GRM6
Type: protein
Organism: Homo sapiens
Identifier: O15303
Protein name: Metabotropic glutamate receptor 6

Curated causal relations that act on it:
- glutamic acid (small molecule) up-regulates the activity of GRM6 by chemical activation.
  Evidence (PMID 25042998; Homo sapiens): Glutamate is the major excitatory neurotransmitter in the central nervous system. Metabotropic glutamate receptors are class C G-protein-coupled receptors which respond to the neurotransmitter glutamate.